Possible Homo sapiens genes, matched automatically to the figure's text: ITK, SLC22A3, SNAI1, CDC25C, WARS1, CCNB1, CDK1, POLD1, MAPK1, MAPK3, MAPK11, MAPK12, MAPK13, MAPK14, MAPK8, MAPK9, MAPK10, RAF1, EPHB2, CRK, AIMP2, GRAP2, AHSA1, POLDIP2

Caption: Schematic illustration displaying the mechanism of anticancer effect of CYP11A1: CYP11A1 reverses the EMT process, induces the G2/M phase arrest by suppression of cdc2/cyclinB1 complex, and inhibits the MAPK pathway by generating ROS
Paper: Overexpression of CYP11A1 recovers cell cycle distribution in renal cell carcinoma Caki-1. Hien Thi My Ong, et al. Cancer Cell Int. 2022;22:299. PMC9526279, F4
Pathway figure: Overexpression of CYP11A1 recovers cell cycle distribution in renal cell carcinoma Caki-1
